Organism: Acetivibrio thermocellus (strain ATCC 27405 / DSM 1237 / JCM 9322 / NBRC 103400 / NCIMB 10682 / NRRL B-4536 / VPI 7372) (Clostridium thermocellum)

Sub-pathway: (R)-pantoate from 3-methyl-2-oxobutanoate
Step 1 of 2: 3-methyl-2-oxobutanoate hydroxymethyltransferase, gene panB (Cthe_0902), UniProt A3DDV7, EC 2.1.2.11
  (6R)-5,10-methylene-5,6,7,8-tetrahydrofolate + 3-methyl-2-oxobutanoate + H2O = 2-dehydropantoate + (6S)-5,6,7,8-tetrahydrofolate [RHEA:11824]
  Cofactors: Mg(2+)
  Location: Cytoplasm
  Function: Catalyzes the reversible reaction in which hydroxymethyl group from 5,10-methylenetetrahydrofolate is transferred onto alpha-ketoisovalerate to form ketopantoate.
  Evidence for the pathway: by sequence model

Sub-pathway: beta-alanine from L-aspartate
Step 1 of 1: Aspartate 1-decarboxylase, gene panD (Cthe_0900), UniProt A3DDV5, EC 4.1.1.11
  L-aspartate + H(+) = beta-alanine + CO2 [RHEA:19497]
  Cofactors: pyruvate
  Location: Cytoplasm
  Evidence for the pathway: by sequence model

Sub-pathway: (R)-pantothenate from (R)-pantoate and beta-alanine
Step 1 of 1: Pantothenate synthetase, gene panC (Cthe_0901), UniProt A3DDV6, EC 6.3.2.1
  (R)-pantoate + beta-alanine + ATP = (R)-pantothenate + AMP + diphosphate + H(+) [RHEA:10912]
  Location: Cytoplasm
  Evidence for the pathway: by sequence model

Pathway: (R)-pantothenate biosynthesis (cofactor biosynthesis) in Acetivibrio thermocellus (strain ATCC 27405 / DSM 1237 / JCM 9322 / NBRC 103400 / NCIMB 10682 / NRRL B-4536 / VPI 7372) (Clostridium thermocellum).
